Organism: Corynebacterium glutamicum (strain ATCC 13032 / DSM 20300 / JCM 1318 / BCRC 11384 / CCUG 27702 / LMG 3730 / NBRC 12168 / NCIMB 10025 / NRRL B-2784 / 534)

Sub-pathway: (R)-pantoate from 3-methyl-2-oxobutanoate
Step 1 of 2: 3-methyl-2-oxobutanoate hydroxymethyltransferase, gene panB (Cgl0114), UniProt Q9X712, EC 2.1.2.11
  (6R)-5,10-methylene-5,6,7,8-tetrahydrofolate + 3-methyl-2-oxobutanoate + H2O = 2-dehydropantoate + (6S)-5,6,7,8-tetrahydrofolate [RHEA:11824] PMID:10223988
  Cofactors: Mg(2+)
  Location: Cytoplasm
  Function: Catalyzes the reversible reaction in which hydroxymethyl group from 5,10-methylenetetrahydrofolate is transferred onto alpha-ketoisovalerate to form ketopantoate.

Sub-pathway: beta-alanine from L-aspartate
Step 1 of 1: Aspartate 1-decarboxylase, gene panD (Cgl0135), UniProt Q9X4N0, EC 4.1.1.11
  L-aspartate + H(+) = beta-alanine + CO2 [RHEA:19497]
  Cofactors: pyruvate
  Location: Cytoplasm
  Evidence for the pathway: by sequence model

Sub-pathway: (R)-pantothenate from (R)-pantoate and beta-alanine
Step 1 of 1: Pantothenate synthetase, gene panC (Cgl0113), UniProt Q9X713, EC 6.3.2.1
  (R)-pantoate + beta-alanine + ATP = (R)-pantothenate + AMP + diphosphate + H(+) [RHEA:10912] PMID:10223988
  Location: Cytoplasm

Pathway: (R)-pantothenate biosynthesis (cofactor biosynthesis) in Corynebacterium glutamicum (strain ATCC 13032 / DSM 20300 / JCM 1318 / BCRC 11384 / CCUG 27702 / LMG 3730 / NBRC 12168 / NCIMB 10025 / NRRL B-2784 / 534).
